MNXR178259: RXN-5985.c

Reaction: biotin (MNXM304) = 4,5-secobiotin (MNXM735361)
Not balanced or not checked.
Compounds:
- biotin (MNXM304; chebi:57586), C10H15N2O3S, charge -1, SMILES O=C([O-])CCCC[C@@H]1SC[C@@H]2NC(=O)N[C@@H]21
- 4,5-secobiotin (MNXM735361; metacycM:CPD-5662), C10H17N2O3S, charge -1, SMILES O=C([O-])CCCCCC1NC(=O)NC1CS
EC numbers: 2.8.1.6 (biotin synthase)

The same reaction in each source database:
- ModelSEED rxn28316 (RXN-5985.c): 9-mercaptodesthiobiotin = 2 H+ + BIOT
- ModelSEED rxn28317 (RXN-5985.m): 9-mercaptodesthiobiotin = 2 H+ + BIOT
